Organism: Shigella dysenteriae serotype 1 (strain Sd197)

Sub-pathway: putrescine from agmatine
Step 1 of 1: Agmatinase, gene speB (SDY_3139), UniProt Q32C02, EC 3.5.3.11
  agmatine + H2O = urea + putrescine [RHEA:13929]
  Cofactors: Mn(2+)
  Function: Catalyzes the formation of putrescine from agmatine.
  Evidence for the pathway: by sequence model

Pathway: putrescine biosynthesis via agmatine pathway (amine and polyamine biosynthesis) in Shigella dysenteriae serotype 1 (strain Sd197).
